Glycerophospholipid metabolism in Novosphingobium aromaticivorans (strain ATCC 700278 / DSM 12444 / CCUG 56034 / CIP 105152 / NBRC 16084 / F199)

Class: Membrane lipid metabolism

Member: Glycerol-3-phosphate dehydrogenase [NAD(P)+], gene gpsA (Saro_2784), UniProt Q2G4K3, EC 1.1.1.94
  dihydroxyacetone phosphate + NADH + H(+) => sn-glycerol 3-phosphate + NAD(+) [RHEA:11092]
  dihydroxyacetone phosphate + NADPH + H(+) => sn-glycerol 3-phosphate + NADP(+) [RHEA:11096]
  Location: Cytoplasm
  Function: Catalyzes the reduction of the glycolytic intermediate dihydroxyacetone phosphate (DHAP) to sn-glycerol 3-phosphate (G3P), the key precursor for phospholipid synthesis.
  Evidence for the pathway: by sequence model
